Causal activity model. Organism: Mus musculus.

1. ADP binding, enabled by Abcc8 [direct assay: PMID 7502040]
   occurs in: plasma membrane [PMID 7502040]
   part of: negative regulation of insulin secretion [PMID 16924481]
   directly positively regulates (+) step 3 (Kcnj11 inward rectifier potassium channel activity) [direct assay, mutant phenotype: PMID 16924481, PMID 7502040]
2. zinc ion binding, enabled by Abcc8 [sequence orthology: PMID 15613469]
   occurs in: plasma membrane [PMID 15613469]
   part of: negative regulation of insulin secretion [PMID 25771886]
   directly positively regulates (+) step 3 (Kcnj11 inward rectifier potassium channel activity) [sequence orthology: PMID 15613469]
3. inward rectifier potassium channel activity, enabled by Kcnj11 [direct assay, mutant phenotype: PMID 16924481, PMID 33196462, PMID 7502040]
   occurs in: plasma membrane [PMID 16924481]
   part of: negative regulation of insulin secretion [PMID 16924481, PMID 33196462]
   directly negatively regulates (-) step 4 (voltage-gated calcium channel activity) [mutant phenotype: PMID 16924481]
4. voltage-gated calcium channel activity
   occurs in: plasma membrane
   part of: negative regulation of insulin secretion

Gene products: Abcc8, Kcnj11

Model: Negative regulation of insulin secretion 1 (Mouse)
Sourced from: gomodel:R-HSA-422356